Organism: Pseudomonas aeruginosa PAO1
Location: Cytoplasmic
General function: regulation of transcription, DNA-templated
Specific function: sequence-specific DNA binding transcription factor activity

Protein: probable transcriptional regulator (PA0491)